dofetilide
Homo sapiens, Comparative Toxicogenomics Database, MeSH C063533

Dofetilide binds to protein:
- KCNH2 (PMID 15272206)

Dofetilide results in decreased activity of protein:
- KCNH2 (PMID 10828461)

Interactions in context:
- Acids inhibits the reaction [dofetilide results in decreased activity of KCNH2 protein] (PMID 15821840)
- dofetilide analog inhibits the reaction [Astemizole binds to KCNH2 protein] (PMID 24200993)
- dofetilide analog inhibits the reaction [dofetilide binds to KCNH2 protein] (PMID 24200993)
- dofetilide binds to and results in decreased activity of KCNH2 protein (PMID 15961988, 20071423)
- dofetilide inhibits the reaction [KCNH2 protein results in increased transport of Thallium] (PMID 21158687)
- dofetilide promotes the reaction [naringenin results in decreased activity of KCNH2 protein] (PMID 18057881)
- Hydrogen Peroxide inhibits the reaction [dofetilide results in decreased activity of KCNH2 protein mutant form] (PMID 10828461)
- naringenin promotes the reaction [dofetilide results in decreased activity of KCNH2 protein] (PMID 18057881)
- Potassium affects the reaction [dofetilide analog inhibits the reaction [dofetilide binds to KCNH2 protein]] (PMID 24200993)
- Potassium inhibits the reaction [dofetilide results in decreased activity of KCNH2 protein] (PMID 16960444)
- Potassium promotes the reaction [dofetilide binds to KCNH2 protein] (PMID 24200993)
- [Terfenadine co-treated with dofetilide] binds to and results in decreased activity of KCNH2 protein (PMID 20071423)

Effects on cell and tissue processes:
- dofetilide inhibits the reaction [KCNH2 protein results in increased cell migration], in NIH 3T3 Cells (PMID 24830940)
- dofetilide results in decreased heart contraction, in Myocytes, Cardiac (PMID 32446838)
- dofetilide results in decreased inward rectifier potassium channel activity, in HEK293 Cells (PMID 30561737)
- dofetilide results in increased negative regulation of cardiac muscle cell contraction, in Induced Pluripotent Stem Cells, Myocytes, Cardiac (PMID 34592322)
- dofetilide results in increased negative regulation of inward rectifier potassium channel activity, in HEK293 Cells (PMID 30561737)
- dofetilide results in increased negative regulation of membrane repolarization during cardiac muscle cell action potential, in Induced Pluripotent Stem Cells, Myocytes, Cardiac (PMID 34592322)
